Reactions and enzymes of one metabolic pathway
1. beta-D-fructofuranose 6-phosphate + CTP + H+ = CDP-D-fructose + diphosphate
   enzyme:  (EC 2.7.7)
   note: natural substrates
   ids: MetaCyc RXN-13745
2. CDP-D-fructose + NADPH + H+ = CDP-D-mannitol + NADP+
   enzyme: no enzyme assigned
   note: natural substrates
   ids: MetaCyc RXN-13746
3. CDP-D-fructose + NADH + H+ = CDP-D-mannitol + NAD+
   enzyme: no enzyme assigned
   note: natural substrates
   ids: MetaCyc RXN-13746_WOP
Gene names in square brackets are Swiss-Prot proteins with that EC number.

Pathway: CDP-D-mannitol biosynthesis (MetaCyc pathway; reactions matched in BKMS-react)